Pathway: 3-deoxy-D-manno-octulosonate biosynthesis
Organism: Marinobacter nauticus (strain ATCC 700491 / DSM 11845 / VT8) (Marinobacter aquaeolei)

Class: Carbohydrate biosynthesis

Sub-pathway: 3-deoxy-D-manno-octulosonate from D-ribulose 5-phosphate
Step 2 of 3: 2-dehydro-3-deoxyphosphooctonate aldolase, gene kdsA (Maqu_0920), UniProt A1TZ47, EC 2.5.1.55
  D-arabinose 5-phosphate + phosphoenolpyruvate + H2O = 3-deoxy-alpha-D-manno-2-octulosonate-8-phosphate + phosphate [RHEA:14053]
  Location: Cytoplasm
  Evidence for the pathway: by sequence model
